Organism: Homo sapiens
Type: enzyme
Location: Mitochondrion; Mitochondrion inner membrane
General function: Involved in transmembrane transporter activity
Specific function: Mitochondrial membrane ATP synthase (F(1)F(0) ATP synthase or Complex V) produces ATP from ADP in the presence of a proton gradient across the membrane which is generated by electron transport complexes of the respiratory chain. F-type ATPases consist of two structural domains, F(1) - containing the extramembraneous catalytic core and F(0) - containing the membrane proton channel, linked together by a central stalk and a peripheral stalk. During catalysis, ATP synthesis in the catalytic domain of F(1) is coupled via a rotary mechanism of the central stalk subunits to proton translocation. Part of the complex F(0) domain. Minor subunit located with subunit a in the membrane
Domains: WRW (PF10206)

Associated metabolites:
Adenosine triphosphate; ADP; Phosphate; Water

References:
PMID 15489334, PMID 19413330, PMID 9653160

Protein: ATP synthase subunit f, mitochondrial (gene ATP5J2, UniProt P56134, HMDBP01532, locus 7q22.1)